A drug

Properties:
Formula: C12H17NO4. HCl
Exact mass: 275.0924
Mol weight: 275.73

Efficacy:
Antihypertensive

Diseases:
Hypertension

Targets:
DDC

Pathways of the targets:
Dopaminergic synapse (hsa04728)

The drug described above: Methyldopate hydrochloride (USP)
KEGG drug D04997
Also called: Aldomet (TN)

Classification:
Target-based classification of drugs > Enzymes > Lyases (EC4) > Carboxy-lyases > DDC

Cross-references:
CAS: 2508-79-4
PubChem: 47206726
LigandBox: D04997
NIKKAJI: J244.645F
